EC 1.13.12.2: lysine 2-monooxygenase (BRENDA) (part 1 of 2)
Reaction: L-lysine + O2 = 5-Aminopentanamide + CO2 + H2O
Class: Oxidoreductases > Acting on single donors with incorporation of molecular oxygen (oxygenases) > With incorporation of one atom of oxygen (internal monooxygenases or internal mixed-function oxidases)
Synonyms: davB, L-AAO/MOG, L-amino acid oxidase/monooxygenase, L-LOX/MOG, L-lysine 2-monooxygenase, L-lysine monooxygenase, L-lysine oxidase/monooxygenase, L-lysine-2-monooxygenase, lysine monooxygenase, lysine oxygenase
BRENDA pathways: arginine metabolism; lysine metabolism
KEGG pathways: Arginine and proline metabolism; Lysine degradation; Microbial metabolism in diverse environments; Tropane, piperidine and pyridine alkaloid biosynthesis
MetaCyc pathways: L-arginine degradation X (arginine monooxygenase pathway); L-lysine degradation II (L-pipecolate pathway); L-lysine degradation IV; L-lysine degradation VII

Protein in Pseudomonas fluorescens: studied in [Flashner 1974a, Ohnishi 1976, Maruyama 1976, Yamauchi 1975, Yamamoto 1975, Flashner 1974b, Flashner 1974c, Yamauchi 1973, Yamamoto 1972a, Nakazawa 1972, Yamamoto 1972b, Yamamoto 1969, Takeda 1969, Takeda 1966]; ATCC 11250 [Nakazawa 1971]
Reaction and mechanism in Pseudomonas fluorescens: L-lysine + O2 = 5-aminopentanamide + CO2 + H2O (mechanism) [Yamamoto 1972b]
Substrates and products in Pseudomonas fluorescens: L-lysine + O2 -> 5-aminopentanamide + CO2 + H2O (monooxygenase activity) [Flashner 1974a, Ohnishi 1976, Maruyama 1976, Yamauchi 1975, Flashner 1974c, Nakazawa 1972, Nakazawa 1971, Takeda 1969]; L-lysine + O2 -> 2-keto-6-amino-n-hexanoate + NH3 + H2O2 (oxidase activity) [Flashner 1974a, Maruyama 1976, Yamauchi 1975]; 4-chlorolysine + O2 -> ? (oxidase activity) [Ohnishi 1976]; 4-methyllysine + O2 -> 2-keto-4-methyl-6-amino-n-hexanoate + NH3 + H2O2 (oxidase activity) [Ohnishi 1976]; 5-hydroxylysine + O2 -> ? (oxidase activity) [Ohnishi 1976]; 5-methyllysine + O2 -> 4-methyl-5-aminopentanamide + CO2 + H2O (monooxygenase activity) [Ohnishi 1976]; L-homoarginine + O2 -> ? [Ohnishi 1976]; analogs with a modified carboxyl or alpha-amino group are inactive as substrates [Ohnishi 1976]; L-lysine analogs with a chloro or hydroxyl group at either the delta or the gamma position are both oxygenated and oxidized [Ohnishi 1976]; Nepsilon-methyllysine + O2 -> 5-methylaminopentanamide + CO2 + H2O (monooxygenase activity) [Ohnishi 1976]; threo-4-hydroxy-L-lysine + O2 -> ? (oxidase activity) [Ohnishi 1976]; alanine + propylamine + O2 -> ? (monooxygenase and oxidase activity) [Maruyama 1976]; alanine + propylamine + phenazine methosulfate -> pyruvate + NH3 + reduced phenazine methosulfate (anaerobic conditions, ferricyanide as terminal electron acceptor, dehydrogenase activity) [Maruyama 1976]; L-arginine + O2 -> 4-guanidinobutyramide + CO2 + H2O (monooxygenase activity) [Maruyama 1976, Yamauchi 1975, Nakazawa 1972]; L-arginine + O2 -> 2-amino-5-guanidinovalerate + NH3 + H2O2 (oxidase activity) [Maruyama 1976, Yamauchi 1975]; L-arginine + phenazine methosulfate -> 2-keto-5-guanidinovalerate + NH3 + reduced phenazine methosulfate (anaerobic conditions, ferricyanide as terminal electron acceptor, dehydrogenase activity) [Maruyama 1976]; L-lysine + phenazine methosulfate -> 2-keto-6-amino-n-hexanoate + NH3 + reduced phenazine methosulfate (anaerobic conditions, ferricyanide as terminal electron acceptor, dehydrogenase activity) [Maruyama 1976]; L-ornithine + phenazine methosulfate -> 2-keto-5-aminopentanoate + NH3 + reduced phenazine methosulfate (anaerobic conditions, ferricyanide as terminal electron acceptor, dehydrogenase activity) [Maruyama 1976]; monooxygenase, oxidase and dehydrogenase reaction catalyzed by a single enzyme molecule [Maruyama 1976, Nakazawa 1972]; alkylamine dependent oxidation [Yamamoto 1975, Yamamoto 1972a]
Substrates and products in Pseudomonas fluorescens: alkylamine dependent oxygenation of alpha-monoamino acids [Yamamoto 1975, Yamamoto 1972a]; enzyme specific for O2 as electron acceptor, no dehydrogenase activity [Flashner 1974c]; (S)-aminoethylcysteine + O2 -> ? (monooxygenase activity) [Nakazawa 1972]; DL-2,7-diaminoheptanoate + O2 <=> ? [Nakazawa 1972]; DL-2,8-diaminooctanoate + O2 -> 2-keto-8-aminooctanoate + NH3 + H2O2 (oxidase activity) [Nakazawa 1972]; DL-5-hydroxylysine + O2 -> ? (monooxygenase activity) [Nakazawa 1972]; DL-7,8-diaminoheptanoate + O2 -> 6-aminohexanamide + CO2 + H2O (monooxygenase activity) [Nakazawa 1972]; L-ornithine + O2 -> 2-keto-5-amino-n-pentanoate + NH3 + H2O2 (oxidase activity) [Nakazawa 1972]; L-thialysine + O2 -> ? (monooxygenase and oxidase activity) [Nakazawa 1971]; L-arginine + O2 -> 4-guanidinobutyramide + CO2 + H2O [Takeda 1969]; L-lysine + electron acceptor -> ? (anaerobic conditions, electron acceptors are methylene blue, toluylene blue, phenol blue or thymol indophenol) [Takeda 1969]
Cofactors in Pseudomonas fluorescens: FAD (flavoprotein) [Flashner 1974a, Yamamoto 1972b]; FAD (FAD cannot be replaced by FMN or riboflavin) [Flashner 1974a]; FAD (contains 2 mol of FAD per mol of enzyme) [Ohnishi 1976, Nakazawa 1971, Takeda 1969]; FAD (4 FAD prosthetic groups per enzyme) [Flashner 1974c]
Metals and ions in Pseudomonas fluorescens: metals play no role in lysine monooxygenase [Flashner 1974a, Ohnishi 1976, Nakazawa 1971, Yamamoto 1969]
Activators (+) in Pseudomonas fluorescens: 4-Methyllysine (at low substrate concentrations) [Ohnishi 1976]; 5-Methyllysine (at low substrate concentrations) [Ohnishi 1976]; Nepsilon-Methyllysine (at low substrate concentrations) [Ohnishi 1976]; p-chloromercuribenzoate (increases oxidase and dehydrogenase activities, maximal rate of oxidation of lysine at 4-5 mol p-chloromercuribenzoate per mol enzyme, for arginine at 3 mol per mol enzyme) [Maruyama 1976, Yamauchi 1975]; alkylamines (low concentrations stimulate lysine oxygenation) [Yamamoto 1975]; ornithine (at low concentrations of L-lysine) [Nakazawa 1972]
Inhibitors (-) in Pseudomonas fluorescens: SDS [Flashner 1974a]; sulfhydryl inhibitors [Flashner 1974a]; 4-Methyllysine (at higher substrate concentrations, competitive inhibitor) [Ohnishi 1976]; 5-Methyllysine (at higher substrate concentrations, competitive inhibitor) [Ohnishi 1976]; Nepsilon-Methyllysine (at higher substrate concentrations, competitive inhibitor) [Ohnishi 1976]; p-chloromercuribenzoate (increases oxidase and dehydrogenase activities, decreases oxygenase activity) [Maruyama 1976]; alkylating and oxidizing reagents convert oxygenase to oxidase; various sulfhydryl reagents including certain mercurials [Yamauchi 1975]; p-chloromercuribenzoate (conversion of oxygenase to oxidase; increases oxidase and dehydrogenase activities, decreases oxygenase activity) [Yamauchi 1975]; alkylamines (high concentration inhibits, low concentrations stimulate lysine oxygenation) [Yamamoto 1975]; epsilon-aminocaproate (competitive inhibitor toward lysine) [Flashner 1974b]; at low lysine concentrations, inhibition by a variety of buffers [Flashner 1974c]; alkylating and oxidizing reagents convert oxygenase to oxidase [Yamauchi 1973]; p-chloromercuribenzoate (conversion of oxygenase to oxidase) [Yamauchi 1973]; amphetamine [Nakazawa 1972]; Mg2+ [Nakazawa 1972]; Mn2+ [Nakazawa 1972]; ornithine (at low concentration of L-lysine reaction is stimulated by L-ornithine, at high concentrations of L-lysine it is inhibited) [Nakazawa 1972]; spermidine [Nakazawa 1972]; Hg2+ [Nakazawa 1971]; Mersalyl [Nakazawa 1971, Takeda 1969]; o-Iodosobenzoate [Nakazawa 1971, Takeda 1969]; p-chloromercuribenzoate [Nakazawa 1971, Takeda 1969]; 8-hydroxyquinoline [Yamamoto 1969]; 2,2'-dipyridyl [Takeda 1969]
Ki in Pseudomonas fluorescens: 0.26 mM for epsilon-aminocaproate [Flashner 1974b]
KM in Pseudomonas fluorescens: 0.018 mM for phenazine methosulfate (dehydrogenation of alanine and propylamine) [Maruyama 1976]; 0.025 mM for arginine (dehydrogenation with phenazine methosulfate) [Maruyama 1976]; 0.091 mM for L-lysine (dehydrogenation with phenazine methosulfate) [Maruyama 1976]; 0.095 mM for arginine (oxidation with O2) [Maruyama 1976]; 0.125 mM for alanine (+ propylamine, oxidation with O2) [Maruyama 1976]; 0.25 mM for ornithine (oxidation with O2) [Maruyama 1976]; 0.33 mM for lysine (oxidation with O2) [Maruyama 1976]; 0.42 mM for ornithine (dehydrogenation with phenazine methosulfate) [Maruyama 1976]; 0.59 mM for arginine (monooxygenation) [Maruyama 1976]; 0.67 mM for lysine (monooxygenation) [Maruyama 1976]; 0.58 mM for O2 (monooxygenation of L-lysine) [Flashner 1974b]; 0.63 mM for L-lysine (monooxygenation) [Flashner 1974b]; 0.65 mM for O2 (oxidation of L-ornithine) [Flashner 1974b]; 25 mM for L-ornithine (oxidation with O2) [Flashner 1974b]; 1.35 mM for DL-2,7-diaminoheptanoate (monooxygenation) [Nakazawa 1972]; 1.8 mM for L-arginine (oxidation with O2) [Nakazawa 1972]; 4.1 mM for DL-delta-hydroxylysine (monooxygenation) [Nakazawa 1972]; 14.5 mM for L-ornithine (oxidation with O2) [Nakazawa 1972]
kcat in Pseudomonas fluorescens: 34.7 s-1 for L-lysine [Nakazawa 1971]
Specific activity in Pseudomonas fluorescens: 10.3 µmol/min/mg [Nakazawa 1971, Takeda 1966]
Subunits in Pseudomonas fluorescens: tetramer (4 * 61000, SDS-PAGE) [Flashner 1974c]
Molecular weight in Pseudomonas fluorescens: 191000 Da (sedimentation velocity experiments) [Flashner 1974a, Takeda 1969, Takeda 1966]; 61000 Da (4 * 61000, SDS-PAGE) [Flashner 1974c]; 246000 Da (gel filtration) [Flashner 1974c]
pH optimum in Pseudomonas fluorescens: 8.5-9 (at low L-lysine concentration) [Flashner 1974c]; 9.5 (at saturating L-lysine concentration, 37 mM lysine) [Flashner 1974c]; 9.5 (L-ornithine oxidase activity and L-lysine monooxygenase activity) [Nakazawa 1972]; 9.5 [Nakazawa 1971, Takeda 1969]
pH range in Pseudomonas fluorescens: 8.4-9.4 (at pH 8.4 about 50% of activity maximum, at pH 9.4 about 40% of activity maximum) [Flashner 1974c]
Temperature optimum in Pseudomonas fluorescens: 34 °C (assay at) [Ohnishi 1976]; 25 °C (assay at) [Flashner 1974c]
pH stability in Pseudomonas fluorescens: 7-8 (4°C, several weeks, retains almost full activity) [Takeda 1969]
Thermal stability in Pseudomonas fluorescens: 49 °C (inactivation above) [Takeda 1969]
Storage in Pseudomonas fluorescens: -20°C, 6 months [Flashner 1974c]

Protein in Pseudomonas sp. AIU 813: laao (W6JQJ6) [Matsui 2014]; laao (W6JQJ6) (bifunctional L-amino acid oxidase/monooxygenase, cf. EC. 1.4.3.2) [Im 2018]; studied in [Trisrivirat 2020]
Reaction and mechanism in Pseudomonas sp. AIU 813: L-lysine + O2 = 5-aminopentanamide + CO2 + H2O (a slight difference of the binding position of a substrate dictates the activity of this type of enzyme as oxidase or monooxygenase, residue C254 is involved) [Matsui 2014]
Natural substrates and products in Pseudomonas sp. AIU 813: L-lysine + O2 -> 5-aminopentanamide + CO2 + H2O [Matsui 2014]; bifunctional L-amino acid oxidase, EC 1.4.3.2, of Pseudomonas sp. AIU813, renamed as L-amino acid oxidase/monooxygenase (L-AAO/MOG), exhibits L-lysine 2-monooxygenase as well as oxidase activity [Matsui 2014]
Substrates and products in Pseudomonas sp. AIU 813: L-arginine + O2 -> 4-guanidinobutanamide + CO2 + H2O [Matsui 2014, Im 2018]; L-lysine + O2 -> 5-aminopentanamide + CO2 + H2O (preferred substrate) [Matsui 2014]; L-ornithine + O2 -> 4-aminobutanamide + CO2 + H2O [Matsui 2014, Im 2018]; L-lysine + O2 -> 5-aminopentanamide + CO2 + H2O [Im 2018]; L-lysine + O2 -> 5-aminopentanamide + CO2 + H2O (enzymes with dual activities in a single active site: L-lysine oxidase and L-lysine monooxygenase) [Trisrivirat 2020]; L-lysine + O2 + H2O -> 6-amino-2-oxohexanoate + NH3 + H2O2 (enzymes with dual activities in a single active site: L-lysine oxidase and L-lysine monooxygenase) [Trisrivirat 2020]; L-ornithine + O2 -> 4-aminobutanamide + CO2 + H2O (enzymes with dual activities in a single active site: L-lysine oxidase and L-lysine monooxygenase) [Trisrivirat 2020]; L-ornithine + O2 + H2O -> 5-amino-2-oxopentanoate + NH3 + H2O2 (enzymes with dual activities in a single active site: L-lysine oxidase and L-lysine monooxygenase) [Trisrivirat 2020]
Cofactors in Pseudomonas sp. AIU 813: FAD [Matsui 2014]; FAD (FAD-dependent oxidase) [Trisrivirat 2020]
Inhibitors (-) in Pseudomonas sp. AIU 813: 4-chloromercuribenzoate inhibits only the oxidase activity of the bifunctional enzyme, while the monooxygenase activity is not affected [Matsui 2014]
KM in Pseudomonas sp. AIU 813: 0.033 mM for L-ornithine (wild-type, pH 7, 30°C) [Im 2018]; 0.043 mM for L-lysine (mutant D238E, pH 7, 30°C) [Im 2018]; 0.061 mM for L-lysine (wild-type, pH 7, 30°C) [Im 2018]; 0.061 mM for L-ornithine (mutant D238E, pH 7, 30°C) [Im 2018]; 0.067 mM for L-arginine (wild-type, pH 7, 30°C) [Im 2018]; 0.072 mM for L-lysine (mutant D238F, pH 7, 30°C) [Im 2018]; 0.09 mM for L-arginine (mutant D238F, pH 7, 30°C) [Im 2018]; 0.26 mM for L-lysine (mutant D238A, pH 7, 30°C) [Im 2018]; 0.31 mM for L-ornithine (mutant D238A, pH 7, 30°C) [Im 2018]; 0.42 mM for L-arginine (mutant D238A, pH 7, 30°C) [Im 2018]
kcat in Pseudomonas sp. AIU 813: 0.29 s-1 for L-ornithine (mutant D238A, pH 7, 30°C) [Im 2018]; 0.8 s-1 for L-lysine (mutant D238F, pH 7, 30°C) [Im 2018]; 1.2 s-1 for L-arginine (mutant D238F, pH 7, 30°C) [Im 2018]; 1.6 s-1 for L-arginine (wild-type, pH 7, 30°C) [Im 2018]; 2.3 s-1 for L-ornithine (mutant D238E, pH 7, 30°C) [Im 2018]; 2.7 s-1 for L-lysine (mutant D238A, pH 7, 30°C) [Im 2018]; 2.8 s-1 for L-arginine (mutant D238A, pH 7, 30°C) [Im 2018]; 4.5 s-1 for L-lysine (wild-type, pH 7, 30°C) [Im 2018]; 6.7 s-1 for L-ornithine (wild-type, pH 7, 30°C) [Im 2018]; 8.1 s-1 for L-lysine (mutant D238E, pH 7, 30°C) [Im 2018]
kcat/KM in Pseudomonas sp. AIU 813: 0.94 mM-1 s-1 for L-ornithine (mutant D238A, pH 7, 30°C) [Im 2018]; 6.7 mM-1 s-1 for L-arginine (mutant D238A, pH 7, 30°C) [Im 2018]; 10 mM-1 s-1 for L-lysine (mutant D238A, pH 7, 30°C) [Im 2018]; 11 mM-1 s-1 for L-lysine (mutant D238F, pH 7, 30°C) [Im 2018]; 13 mM-1 s-1 for L-arginine (mutant D238F, pH 7, 30°C) [Im 2018]; 24 mM-1 s-1 for L-arginine (wild-type, pH 7, 30°C) [Im 2018]; 32 mM-1 s-1 for L-ornithine (mutant D238E, pH 7, 30°C) [Im 2018]; 74 mM-1 s-1 for L-lysine (wild-type, pH 7, 30°C) [Im 2018]; 190 mM-1 s-1 for L-lysine (mutant D238E, pH 7, 30°C) [Im 2018]; 200 mM-1 s-1 for L-ornithine (wild-type, pH 7, 30°C) [Im 2018]
Specific activity in Pseudomonas sp. AIU 813: 0.108 µmol/min/mg (purified recombinant enzyme, pH 7,0, 30°C, substrate L-arginine) [Matsui 2014]; 0.146 µmol/min/mg (purified recombinant enzyme, pH 7,0, 30°C, substrate L-ornithine) [Matsui 2014]; 0.532 µmol/min/mg (purified recombinant enzyme, pH 7,0, 30°C, substrate L-lysine) [Matsui 2014]
Function in Pseudomonas sp. AIU 813: evolution (the bifunctional enzyme L-AAO/MOG belongs to the MAO family of enzymes) [Matsui 2014]; three-dimensional structure of L-AAO/MOG, overview. The key residue for the activity conversion of L-AAO/MOG, Cys254, is located near the aromatic cage (Trp418, Phe473, and Trp516). Cys254 is not directly involved in the substrate binding, but the chemical modification by 4-chloromercuribenzoate or C254I mutation has significant impact on the substrate binding via the side chain of Trp516. A slight difference of the binding position of a substrate dictates the activity of this type of enzyme as oxidase or monooxygenase [Matsui 2014]
Variants in Pseudomonas sp. AIU 813: C254A (site-directed mutagenesis, the mutant shows unaltered lysine 2-monooxygenase activity compared to the wild-type) [Matsui 2014]; C254D (site-directed mutagenesis, the mutant shows highly reduced lysine 2-monooxygenase activity compared to the wild-type) [Matsui 2014]; C254E (site-directed mutagenesis, the mutant shows highly reduced lysine 2-monooxygenase activity compared to the wild-type) [Matsui 2014]; C254F (site-directed mutagenesis, the mutant shows highly reduced lysine 2-monooxygenase activity compared to the wild-type) [Matsui 2014]; C254G (site-directed mutagenesis, the mutant shows slightly reduced lysine 2-monooxygenase activity compared to the wild-type) [Matsui 2014]; C254H (site-directed mutagenesis, the mutant shows highly reduced lysine 2-monooxygenase activity compared to the wild-type) [Matsui 2014]; C254I (site-directed mutagenesis, the mutant enzyme shows 5times higher specific activity of oxidase activity compared to wild-type, while the lysine 2-monooxygenase activity is completely abolished) [Matsui 2014]; C254L (site-directed mutagenesis, the mutant shows highly reduced lysine 2-monooxygenase activity compared to the wild-type) [Matsui 2014]; C254L (site-directed mutagenesis, the mutant shows moderately reduced lysine 2-monooxygenase activity compared to the wild-type) [Matsui 2014]; C254M (site-directed mutagenesis, the mutant shows highly reduced lysine 2-monooxygenase activity compared to the wild-type) [Matsui 2014]; C254N (site-directed mutagenesis, the mutant shows moderately reduced lysine 2-monooxygenase activity compared to the wild-type) [Matsui 2014]; C254P (site-directed mutagenesis, the mutant shows moderately reduced lysine 2-monooxygenase activity compared to the wild-type) [Matsui 2014]; C254Q (site-directed mutagenesis, the mutant shows moderately reduced lysine 2-monooxygenase activity compared to the wild-type) [Matsui 2014]; C254R (site-directed mutagenesis, the mutant shows moderately reduced lysine 2-monooxygenase activity compared to the wild-type) [Matsui 2014]; C254S (site-directed mutagenesis, the mutant shows slightly reduced lysine 2-monooxygenase activity compared to the wild-type) [Matsui 2014]; C254T (site-directed mutagenesis, the mutant shows unaltered lysine 2-monooxygenase activity compared to the wild-type) [Matsui 2014]; C254V (site-directed mutagenesis, the mutant shows highly reduced lysine 2-monooxygenase activity compared to the wild-type) [Matsui 2014]
Variants in Pseudomonas sp. AIU 813: C254W (site-directed mutagenesis, the mutant shows highly reduced lysine 2-monooxygenase activity compared to the wild-type) [Matsui 2014]; C254W (site-directed mutagenesis, the mutant shows moderately reduced lysine 2-monooxygenase activity compared to the wild-type) [Matsui 2014]; C254Y (site-directed mutagenesis, the mutant shows highly reduced lysine 2-monooxygenase activity compared to the wild-type) [Matsui 2014]; D238A (the interaction of Asp238 with the terminal, positively charged group of the substrates is critical for substrate binding but not for catalytic control between the oxidase/monooxygenase activities) [Im 2018]; D238E (mutant displays increased catalytic activities) [Im 2018]; D238F (mutant exhibits altered substrate specificity to long hydrophobic substrates) [Im 2018]
Subunits in Pseudomonas sp. AIU 813: three-dimensional structure of L-AAO/MOG, overview. The key residue for the activity conversion of L-AAO/MOG, Cys-254, is located near the aromatic cage (Trp418, Phe473, and Trp516) [Matsui 2014]
pH optimum in Pseudomonas sp. AIU 813: 7 (assay at) [Matsui 2014]
Temperature optimum in Pseudomonas sp. AIU 813: 30 °C (assay at) [Matsui 2014]
Crystal structure in Pseudomonas sp. AIU 813: purified recombinant His-tagged wild-type and SeMet-labeled enzymes, sitting-drop vapor diffusion method, mixing of 0.001 ml of protein solution, consisting of 20 mg/mL protein in 20 mM HEPES-NaOH, pH 7.6, and 0.001 ml of reservoir solution, consisting of 8% PEG 4000 and 0.1 M Na-acetate, pH 4.6, Se-Met substituted crystals are obtained using reservoir solution consisting of 16% PEG 3350, 0.02 M citric acid, and 0.08 M bis-Tris propane-HCl, pH 8.8, 20°C, X-ray diffraction structure determination and analysis at 1.90 and 2.20 A resolution respectively [Matsui 2014]; structures of L-AAO/MOG complexed with L-Lys, L-ornithine, and L-Arg. Residue Asp238 is located at the ceiling of a long hydrophobic pocket and forms a strong interaction with the terminal, positively charged group of the substrates. In the ligand-free structure, there are two channels connecting the active site and solvent, and a short region located at the dimer interface is disordered. In the L-Lys complex structure, a loop region is displaced to plug the channels [Im 2018]
Cloning in Pseudomonas sp. AIU 813: gene laao/mog, recombinant expression of His-tagged wild-type enzyme L-amino acid oxidase/monooxygenase in Escherichia coli strain BL21(DE3), selenomethionine-labeled enzyme is expressed in Escherichia coli strain BL21 CodonPlus (DE3)-RIL-X [Matsui 2014]
Purification in Pseudomonas sp. AIU 813: recombinant His-tagged wild-type and and SeMet-labeled enzymes from Escherichia coli strain BL21(DE3) by nickel affinity chromatography, dialysis, anion exchange chromatography, and gel filtration [Matsui 2014]
Names used in Pseudomonas sp. AIU 813: L-AAO/MOG [Matsui 2014, Im 2018]; L-amino acid oxidase/monooxygenase [Matsui 2014]; L-lysine 2-monooxygenase [Matsui 2014]; L-LOX/MOG [Trisrivirat 2020]; L-lysine oxidase/monooxygenase [Trisrivirat 2020]

Protein in Pseudomonas putida: studied in [Karyakin 1991, Simonyan 1991, Vandecasteele 1972, Park 2013, Park 2014, Shin 2016]; davB (Q88QV1) [Wang 2016, Liu 2014, Li 2016]
Natural substrates and products in Pseudomonas putida: L-Lysine + O2 -> ? (L-lysine degradation) [Vandecasteele 1972]; L-lysine + O2 -> 5-aminopentanamide + CO2 + H2O [Park 2014, Wang 2016, Shin 2016, Liu 2014, Li 2016]
Substrates and products in Pseudomonas putida: L-lysine + O2 -> 5-aminovaleramide + CO2 + H2O [Park 2013]
Cofactors in Pseudomonas putida: FAD (enzyme-bound, dependent on) [Wang 2016]; FAD (DavB is a FAD-dependent monooxygenase) [Liu 2014]
Activators (+) in Pseudomonas putida: KCl (activation) [Vandecasteele 1972]; NaCl (activation) [Vandecasteele 1972]
Inhibitors (-) in Pseudomonas putida: 2-oxoglutarate (60% inhibition at 5 mM) [Vandecasteele 1972]; 5-Aminovaleramide (42% inhibition at 5 mM) [Vandecasteele 1972]; 5-Aminovalerate (36% inhibition at 5 mM) [Vandecasteele 1972]; acetate (38% inhibition at 5 mM) [Vandecasteele 1972]; citrate (76% inhibition at 5 mM) [Vandecasteele 1972]; glutamate (42% inhibition at 5 mM) [Vandecasteele 1972]; Glutarate (57% inhibition at 5 mM) [Vandecasteele 1972]; Mg2+ (56% inhibition at 1 mM) [Vandecasteele 1972]; oxaloacetate (67% inhibition at 5 mM) [Vandecasteele 1972]; succinate (52% inhibition at 5 mM) [Vandecasteele 1972]
Specific activity in Pseudomonas putida: 6.1 µmol/min/mg (purified recombinant enzyme, pH 7.0, 30°C) [Liu 2014]
Function in Pseudomonas putida: malfunction (wild-type Escherichia coli enzyme can not convert lysine to 5-aminovalerate, whereas recombinant Escherichia coli enzyme expressing the davBA genes encoding lysine 2-monooxygenase and delta-aminovaleramidase produces 5-aminovalerate from lysine with a 64% conversion yield) [Park 2013]; metabolism (the enzyme is involved in the aminovalerate pathway, overview) [Shin 2016]; metabolism (L-lysine monooxygenase (DavB) and 5-aminovaleramide amidohydrolase (DavA) play key roles in the 5-aminovalerate pathway of various microorganisms. DavB catalyzes the oxidation of L-lysine to produce 5-aminovaleramide. DavA then catalyzes 5-aminovaleramide into 5-aminovalerate) [Liu 2014]; physiological function (the enzyme produces 5-aminovalerate, a metabolite of L-lysine catabolism through the aminovalerate pathway in Pseudomonas putida. L-Lysine monooxygenase (DavB) and 5-aminovaleramide amidohydrolase (DavA, EC 3.5.1.30) play key roles in the biotransformation of L-lysine into 5-aminovalerate) [Liu 2014]; metabolism (the enzyme is involved in the aminovalerate pathway, overview. The transformation process is composed of two steps: oxidation of L-lysine into 5-aminovaleramide catalyzed by lysine 2-monooxygenase (DavB) and hydrolysis of 5-aminovaleramide into 5-aminovalerate catalyzed by delta-aminovaleramidase (DavA, EC 3.5.1.30)) [Li 2016]
Localisation in Pseudomonas putida: cytoplasm [Li 2016]
Variants in Pseudomonas putida: Escherichia coli strain WL3110, coexpressing genes davB and davA, is used as whole-cell-catalyst for production of 5-aminovalerate from L-lysine, method optimization, overview [Park 2014]; generation of an optimized production system for 5-aminovalerate from L-lysine in Escherichia coli by overexpressing genes davA and davB, encoding 5-aminovaleramide amidohydrolase and L-lysine 2-monooxygenase, the effects of induction conditions, reaction temperature, metal ion additives, and cell permeability on the whole-cell biocatalyst system are evaluated to improve biocatalytic efficiency, overview. Presence of Mn2+ and Ca2+ enhances the activity of whole-cell BL-22A-RB-YB system. Increased permeabilization of Escherichia coli BL-22A-RB-YB cells following surfactant treatment with TritonX-100 results in improved L-lysine consumption and 5-aminovalerate synthesis rate [Wang 2016]; engineering of a recombinant Escherichia coli strain expressing the davB and davA genes for bioconversion of L-lysine to 5-aminovaleric acid resulting in low levels of 5-aminovalerate. Development of metabolically engineered Corynebacterium glutamicum strains for enhanced fermentative production of 5-aminovalerate from glucose. Expression of the Corynebacterium glutamicum codon-optimized davA gene fused with His6-Tag at its N-terminus and the davB gene as an operon under a strong synthetic H36 promoter (plasmid p36davAB3) in Corynebacterium glutamicum strain BE (pJS38) enables the most efficient production of 5-aminovalerate. The construct containing the His6-tagged variant produces substantially more 5-aminovalerate compared to that produced using the construct lacking the His-tag, possibly because of the improved stability afforded by the 5'-modification, which results in higher expression of the davAB genes in the recombinant Corynebacterium glutamicum BE strain. Deletion of the gabT gene (EC 2.6.1.19), encoding 4-aminobutyrate aminotransferase, improves the 5-aminovalerate production [Shin 2016]; Escherichia coli is engineered for production of 5-aminovalerate from L-lysine by coupled reaction of recombinant DavB, L-lysine monooxygenase, and recombinant DavA, 5-aminovaleramidase, overview. Under optimal conditions, 20.8 g/l 5-aminovalerate is produced from 30 g/l L-lysine in 12 h. Hydrogen peroxide, which is produced during the process of L-lysine oxidization, will further oxidize 6-amino-2-ketocaproic acid to form 5-aminovalerate as the final product. Method optimization, overview [Liu 2014]
Variants in Pseudomonas putida: recombinant expression of gene davB in Escherichia coli, coexpression with gene davA, encoding 5-aminovaleramidase, lysine specific permease LysP, and PP2911, a 4-aminobutyrate transporter, since Escherichia coli is unable to assimilate L-lysine and to secrete 5-aminovalerate, reconstitution of Pseudomonas putida 5-aminovalerate pathway for production of 5-aminovalerate from L-lysine in Escherichia coli, biocatalysis conditions and method optimization, overview. Optimal temperature is 30°C [Li 2016]
Subunits in Pseudomonas putida: x * 62400, recombinant His-tagged enzyme, SDS-PAGE [Liu 2014]
pH optimum in Pseudomonas putida: 6.8 [Park 2014]; 7.5 (assay at) [Wang 2016]; 7 (assay at) [Liu 2014]
Temperature optimum in Pseudomonas putida: 37 °C (assay at) [Park 2014, Wang 2016]; 30 °C (assay at) [Liu 2014]; 30 °C [Li 2016]
Cloning in Pseudomonas putida: recombinantly expressed in Escherichia coli. Wild-type Escherichia coli enzyme can not convert lysine to 5-aminovalerate, whereas recombinant Escherichia coli enzyme expressing the davBA genes encoding lysine 2-monooxygenase and delta-aminovaleramidase produces 5-aminovalerate from lysine with a 64% conversion yield [Park 2013]; gene davB, recombinant expression in Escherichia coli strain WL3110, coexpression with gene davA, encoding 5-aminovaleramidase [Park 2014]; gene davB, recombinant expression of codon-optimized enzyme DavB in Escherichia coli strains BL21(DE3) and BL-22A-RB-YB, coexpression with gene davA, encoding 5-aminovaleramide amidohydrolase [Wang 2016]; gene davB, recombinant expression in Escherichia coli, coexpression with gene davA, encoding 5-aminovaleramidase, recombinant expression of gene davB as N-terminally His-tagged enzyme in Corynebacterium glutamicum, a highly L-lysine producing strain BE using the sod promoter and the transcription factor Tu, EC 3.6.5.3 [Shin 2016]; gene davB, recombinant expression of His-tagged enzyme DavB in Escherichia coli, coexpression with gene davA, encoding 5-aminovaleramidase [Liu 2014]; 2-monooxygenase (DavB) and delta-aminovaleramidase (DavA) are coexpressed in Escherichia coli BL21(DE3) to produce nylon-5 monomer 5-aminovalerate from L-lysine [Li 2016]; gene davB, recombinant expression in Escherichia coli, coexpression with gene davA, encoding 5-aminovaleramidase, lysine specific permease LysP, and PP2911, a 4-aminobutyrate transporter, since Escherichia coli is unable to assimilate L-lysine and to secrete 5-aminovalerate [Li 2016]
Purification in Pseudomonas putida: recombinant His-tagged enzyme DavB from Escherichia coli by ncikel affinity chromatography [Liu 2014]
Application in Pseudomonas putida: biotechnology (immobilization of L-lysine-2-monooxygenase on an electrode surface, via polymerization of polyvinyl alcohol, provides a biosensor that detects L-lysine concentrations down to 0.01 mM) [Karyakin 1991]; biotechnology (immobilization on silica gel provides a flow-through analyzer for concentrations between 5.5 and 55 mM L-lysine at pH 8.2, it retains 50% activity after two months) [Simonyan 1991]; synthesis (L-lysine is a potential feedstock for the production of bio-based precursors for engineering plastics. Usage of the enzyme in a microbial process for high-level conversion of L-lysine into 5-aminovalerate that can be used as a monomer in nylon 6,5 synthesis, method overview) [Park 2014]; synthesis (installation of an Escherichia coli whole-cell biocatalytic system, environmentally friendly, for industrial production of 5-aminovalerate using recombinant enzymes 5-aminovaleramide amidohydrolase and L-lysine 2-monooxygenase, overview) [Wang 2016]; synthesis (the enzyme can be used for production of 5-aminovalerate, a potential C5 platform chemical for synthesis of valerolactam, 5-hydroxyvalerate, glutarate, and 1,5-pentanediol. Escherichia coli is engineered for production of 5-aminovalerate from L-lysine by coupled reaction of recombinant DavB, L-lysine monooxygenase, and recombinant DavA, 5-aminovaleramidase. Because L-lysine is an industrial fermentation product, the two-enzyme coupled system presents a promising alternative for the production of 5-aminovalerate) [Liu 2014]; synthesis (2-monooxygenase (DavB) and delta-aminovaleramidase (DavA) are co-expressed in Escherichia coli BL21(DE3) to produce nylon-5 monomer 5-aminovalerate from L-lysine. PP2911 (4-aminobutyrate transporter in Pseudomonas putida) and LysP (the lysine specific permease in Escherichia coli) are overexpressed to promote 5-aminovalerate production using whole cells of recombinant Escherichia coli. The constructed Escherichia coli strain overexpressing transport proteins exhibits good 5-aminovalerate production performance and might serve as a promising biocatalyst for 5-aminovalerate production from L-lysine. This strategy not only shows an efficient process for the production of nylon monomers but also might be used in production of other chemicals) [Li 2016]
Names used in Pseudomonas putida: lysine monooxygenase [Park 2013]; davB [Park 2014, Wang 2016, Shin 2016, Liu 2014, Li 2016]; L-lysine 2-monooxygenase [Wang 2016, Shin 2016]; L-lysine monooxygenase [Liu 2014]

References:
[Flashner 1974a] Flashner, M.S.; Massey, V. Flavoprotein oxygenases (1974), Mol. Mech. Oxygen Activ. (Hayaishi, O., ed.) Academic Press, New York, , 245-283.
[Karyakin 1991] Karyakin, A.A.; Strakhova, A.K.; Karyakina, E.E.; Varfolomeev, S.D.; Simonyan, A.L. Kinetic properties of L-lysine-2-monooxygenase from Pseudomonas putida and its application to biosensors for L-lysine (1991), Prikl. Biokhim. Mikrobiol., 27, 825-832.
[Simonyan 1991] Simonyan, A.L.; Khachatryan, G.E.; Tatikyan, S.S.; Avakyan, T.M.; Badalyan, I.E. A flow-through enzyme analyzer for determination of L-lysine concentration (1991), Biosens. Bioelectron., 6, 93-99.
[Ohnishi 1976] Ohnishi, T.; Yamamoto, S.; Hayaishi, O.; Izumi, T.; Shiba, T. Studies on the reaction specificity of the flavoprotein lysine monooxygenase with modified substrates (1976), Arch. Biochem. Biophys., 176, 358-365.
[Maruyama 1976] Maruyama, K.; Yamauchi, T.; Yamamoto, S.; Hayaishi, O. A dehydrogenase reaction catalyzed by lysine monooxygenase, a flavooxygenase (1976), Arch. Biochem. Biophys., 173, 480-489.
[Yamauchi 1975] Yamauchi, T.; Yamamoto, S.; Hayaishi, O. A possible involvement of sulfhydryl groups in the conversion of lysine monooxygenase to an oxidase (1975), J. Biol. Chem., 250, 7127-7133.
[Yamamoto 1975] Yamamoto, S.; Yamauchi, T.; Ohnishi, T.; Maruyama, K.; Hayaishi, O. Alkylamine-dependent oxidation and oxygenation of alpha-monoamino acids by lysine monooxygenase (1975), Arch. Biochem. Biophys., 171, 316-326.
[Flashner 1974b] Flashner, M.S.; Massey, V. Regulatory properties of the flavoprotein L-lysine monooxygenase (1974), J. Biol. Chem., 249, 2587-2592.
[Flashner 1974c] Flashner, M.I.S.; Massey, V. Purification and properties of L-lysine monooxygenase from Pseudomonas fluorescens (1974), J. Biol. Chem., 249, 2579-2586.
[Yamauchi 1973] Yamauchi, T.; Yamamoto, S.; Hayaishi, O. Reversible conversion of lysine monooxygenase to an oxidase by modification of sulfhydryl groups (1973), J. Biol. Chem., 248, 3750-3752.
[Yamamoto 1972a] Yamamoto, S.; Yamauchi, T.; Hayaishi, O. Alkylamine-dependent amino-acid oxidation by lysine monooxygenase--fragmented substrate of oxygenase (1972), Proc. Natl. Acad. Sci. USA, 69, 3723-3726.
[Vandecasteele 1972] Vandecasteele, J.P.; Hermann, M. Regulation of a catabolic pathway. Lysine degradation in Pseudomonas putida (1972), Eur. J. Biochem., 31, 80-85.
[Nakazawa 1972] Nakazawa, T.; Hori, K.; Hayaishi, O. Studies on monooxygenases. V. Manifestation of amino acid oxidase activity by L-lysine monooxygenase (1972), J. Biol. Chem., 247, 3439-3444.
[Yamamoto 1972b] Yamamoto, S.; Nakazawa, T.; Hayaishi, O. Studies on monooxygenases. IV. Anaerobic formation of an alpha-keto acid by L-lysine monooxygenase (1972), J. Biol. Chem., 247, 3434-3438.
[Nakazawa 1971] Nakazawa, T. Lysine oxygenase (Pseudomonas) (1971), Methods Enzymol., 17B, 154-157.
[Yamamoto 1969] Yamamoto, S.; Takeda, H.; Maki, Y.; Hayaishi, O. Studies on monooxygenases. III. Examinations of metal participation in flavoprotein monooxygenases of pseudomonads (1969), J. Biol. Chem., 244, 2951-2955.
[Takeda 1969] Takeda, H.; Yamamoto, S.; Kojima, Y.; Hayaishi, O. Studies on monooxygenases. I. General properties of crystalline L-lysine monooxygenase (1969), J. Biol. Chem., 244, 2935-2941.
[Takeda 1966] Takeda, H.; Hayaishi, O. Crystalline L-lysine oxygenase (1966), J. Biol. Chem., 241, 2733-2736.
[Park 2013] Park, S.J.; Kim, E.Y.; Noh, W.; Park, H.M.; Oh, Y.H.; Lee, S.H.; Song, B.K.; Jegal, J.; Lee, S.Y. Metabolic engineering of Escherichia coli for the production of 5-aminovalerate and glutarate as C5 platform chemicals (2013), Metab. Eng., 16, 42-47.
[Matsui 2014] Matsui, D.; Im, D.H.; Sugawara, A.; Fukuta, Y.; Fushinobu, S.; Isobe, K.; Asano, Y. Mutational and crystallographic analysis of L-amino acid oxidase/monooxygenase from Pseudomonas sp. AIU 813 Interconversion between oxidase and monooxygenase activities (2014), FEBS Open Bio, 4, 220-228 .
[Park 2014] Park, S.J.; Oh, Y.H.; Noh, W.; Kim, H.Y.; Shin, J.H.; Lee, E.G.; Lee, S.; David, Y.; Baylon, M.G.; Song, B.K.; Jegal, J.; Lee, S.Y.; Lee, S.H. High-level conversion of L-lysine into 5-aminovalerate that can be used for nylon 6,5 synthesis (2014), Biotechnol. J., 9, 1322-1328 .
[Wang 2016] Wang, X.; Cai, P.; Chen, K.; Ouyang, P. Efficient production of 5-aminovalerate from L-lysine by engineered Escherichia coli whole-cell biocatalysts (2016), J. Mol. Catal. B, 134, 115-121 .
[Shin 2016] Shin, J.H.; Park, S.H.; Oh, Y.H.; Choi, J.W.; Lee, M.H.; Cho, J.S.; Jeong, K.J.; Joo, J.C.; Yu, J.; Park, S.J.; Lee, S.Y. Metabolic engineering of Corynebacterium glutamicum for enhanced production of 5-aminovaleric acid (2016), Microb. Cell Fact., 15, 174 .
[Liu 2014] Liu, P.; Zhang, H.; Lv, M.; Hu, M.; Li, Z.; Gao, C.; Xu, P.; Ma, C. Enzymatic production of 5-aminovalerate from L-lysine using L-lysine monooxygenase and 5-aminovaleramide amidohydrolase (2014), Sci. Rep., 4, 5657 .
[Li 2016] Li, Z.; Xu, J.; Jiang, T.; Ge, Y.; Liu, P.; Zhang, M.; Su, Z.; Gao, C.; Ma, C.; Xu, P. Overexpression of transport proteins improves the production of 5-aminovalerate from L-lysine in Escherichia coli (2016), Sci. Rep., 6, 30884 .
[Im 2018] Im, D.; Matsui, D.; Arakawa, T.; Isobe, K.; Asano, Y.; Fushinobu, S. Ligand complex structures of L-amino acid oxidase/monooxygenase from Pseudomonas sp. AIU 813 and its conformational change (2018), FEBS open bio, 8, 314-324 .
[Trisrivirat 2020] Trisrivirat, D.; Lawan, N.; Chenprakhon, P.; Matsui, D.; Asano, Y.; Chaiyen, P. Mechanistic insights into the dual activities of the single active site of L-lysine oxidase/monooxygenase from Pseudomonas sp. AIU 813 (2020), J. Biol. Chem., 295, 11246-11261 .